Klhl40 (MGI:MGI:1919580)
Organism: Mus musculus
Type: Gene Ontology causal activity model

Annotated activities:
- Klhl40 acts causally upstream of or within negative regulation of protein ubiquitination [direct assay: PMID 24960163]
- Klhl40 acts causally upstream of or within negative regulation of proteasomal ubiquitin-dependent protein catabolic process [direct assay: PMID 24960163]
- Klhl40 acts causally upstream of or within skeletal muscle fiber development [mutant phenotype: PMID 24960163]
- Klhl40 acts causally upstream of or within skeletal muscle fiber differentiation [mutant phenotype: PMID 24361185]
- Klhl40 has protein binding; input Cul3 [physical interaction: PMID 24361185]
- Klhl40 has protein binding; input Lmod3 [physical interaction: PMID 24960163]
- Klhl40 has protein binding; input Neb [physical interaction: PMID 24960163]
Other statements:
- Klhl40 (located in A band (part of skeletal muscle fiber)) [direct assay: PMID 24960163]
- Klhl40 (located in I band (part of skeletal muscle fiber)) [direct assay: PMID 24960163]